MNXR178149: Flavonoid 3'-hydroxylase

Reaction: flavonoid (MNXM11588) + O2 (MNXM735438) + NADPH (MNXM738702) = 3-Hydroxy-Flavonoids (MNXM484254) + NADP(+) (MNXM5) + H2O (WATER)
Not balanced or not checked.
Compounds:
- flavonoid (MNXM11588; chebi:47916)
- O2 (MNXM735438; chebi:15379), O2, charge 0, SMILES O=O
- NADPH (MNXM738702; chebi:57783), C21H26N7O17P3, charge -4, SMILES NC(=O)C1=CN([C@@H]2O[C@H](COP(=O)([O-])OP(=O)([O-])OC[C@H]3O[C@@H](N4C=NC5=C4N=CN=C5N)[C@H](OP(=O)([O-])[O-])[C@@H]3O)[C@@H](O)[C@H]2O)C=CC1
- 3-Hydroxy-Flavonoids (MNXM484254; seedM:cpd28662)
- NADP(+) (MNXM5; chebi:58349), C21H25N7O17P3, charge -3, SMILES NC(=O)C1=CC=C[N+]([C@@H]2O[C@H](COP(=O)([O-])OP(=O)([O-])OC[C@H]3O[C@@H](N4C=NC5=C4N=CN=C5N)[C@H](OP(=O)([O-])[O-])[C@@H]3O)[C@@H](O)[C@H]2O)=C1
- H2O (WATER; mnx:WATER), H2O, charge 0, SMILES [H]O[H]
EC numbers: 1.14.13.21 (Transferred entry: 1.14.14.82)

The same reaction in each source database:
- ModelSEED rxn27857 (Flavonoid 3'-hydroxylase; FLAVONOID-3'-MONOOXYGENASE-RXN.c; Flavonoid 3'-monooxygenase): NADPH + O2 + Flavonoids = H2O + NADP + 3-Hydroxy-Flavonoids
